# purR regulon

Organism: Bacillus subtilis subsp. subtilis str. 168
Source: Abasy Atlas

Repressed targets (28):
- purS (BSU06460), hypothetical protein: weak evidence
- purR (BSU00470), Pur operon repressor: weak evidence
- purQ (BSU06470), phosphoribosylformylglycinamidine synthase: weak evidence
- purC (BSU06450), phosphoribosylaminoimidazole-succinocarboxamide synthase: weak evidence
- purB (BSU06440), adenylosuccinate lyase: weak evidence
- purA (BSU40420), adenylosuccinate synthetase: weak evidence
- glyA (BSU36900), serine hydroxymethyltransferase: weak evidence
- purF (BSU06490), amidophosphoribosyltransferase: weak evidence
- purE (BSU06420), N5-carboxyaminoimidazole ribonucleotide mutase: weak evidence
- purD (BSU06530), phosphoribosylamine--glycine ligase: weak evidence
- purK (BSU06430), N5-carboxyaminoimidazole ribonucleotide synthase: weak evidence
- purH (BSU06520), bifunctional purine biosynthesis protein PurH: weak evidence
- purN (BSU06510), phosphoribosylglycinamide formyltransferase: weak evidence
- purM (BSU06500), phosphoribosylformylglycinamidine cyclo-ligase: weak evidence
- purL (BSU06480), phosphoribosylformylglycinamidine synthase: weak evidence
- pbuO (BSU29990), guanine/hypoxanthine permease PbuO: weak evidence
- guaC (BSU32130), GMP reductase: weak evidence
- pbuG (BSU06370), guanine/hypoxanthine permease PbuG: weak evidence
- folD (BSU24310), bifunctional protein FolD: weak evidence
- pbuX (BSU22060), xanthine permease: weak evidence
- xpt (BSU22070), xanthine phosphoribosyltransferase: weak evidence
- pyc (BSU14860), pyruvate carboxylase: weak evidence
- nusB (BSU24320), N utilization substance protein B homolog: weak evidence
- steT (BSU12860), serine / threonine exchanger: weak evidence
- ispE (BSU00460), 4-(cytidine 5'-diphospho)-2-C-methyl-D-erythritol kinase: weak evidence
- yabJ (BSU00480), enamine/imine deaminase: weak evidence
- pdxS (BSU00110), glutamine amidotransferase for pyridoxal phosphate synthesis; pyridoxal 5'-phosphate synthase complex, synthase subunit: weak evidence
- pdxT (BSU00120), glutamine amidotransferase for pyridoxal phosphate synthesis; pyridoxal 5'-phosphate synthase complex, glutamine amidotransferase subunit PdxT: weak evidence

Regulator gene: BSU00470, transcriptional regulator of the purine biosynthesis operon (PurR-pRpp)
